Class: enzyme

Ligands:
- PF-07853578 (binding; pEC50 8.3; human; Degrader)

Target: patatin like domain 3, 1-acylglycerol-3-phosphate O-acyltransferase
Family: Hydrolases & Lipases
Genes: human PNPLA3; mouse Pnpla3; rat Pnpla3